Module M26: 'de novo' UMP biosynthetic process
Corynebacterium glutamicum ATCC 13032, Abasy Atlas

Enriched processes: 'de novo' UMP biosynthetic process (GO:0044205, q = 4.6e-03)
Method: natural decomposition of the regulatory network into locally independent modules

Genes:
- pyrB: aspartate carbamoyltransferase
- pyrC: dihydroorotase
- pyrR: bifunctional pyrimidine regulatory protein PyrR uracil phosphoribosyltransferase
